Olfr801 (MGI:MGI:3030635)
Organism: Mus musculus
Type: Gene Ontology causal activity model

Annotated activities:
- Or6c211 acts causally upstream of or within G protein-coupled receptor signaling pathway [PMID 14611657]
- Or6c211 acts causally upstream of or within sensory perception of smell [PMID 14611657]
- Or6c211 has olfactory receptor activity [PMID 14611657]
Other statements:
- Or6c211 (located in membrane) [PMID 14611657]